CPD-18702 (cpd36475) in ModelSEED biochemistry

formula C27H49O12R, charge 0; SMILES *CCCCCCCCCCCCCCC(=O)O[C@H]1[C@@H](O[C@H]2O[C@H](CO)[C@@H](O)[C@H](O)[C@H]2O)O[C@H](CO)[C@@H](O)[C@@H]1O

Synonyms: a 2-(long-chain-fatty acyl)-trehalose

MetaCyc CPD-18702

Formed in:
- 4 CPD-18565 <=> CPD-18567 + 3 CPD-18702 (rxn40574, EC 2.3.1.M11)
- TRHL + Long-Chain-Acyl-CoAs <=> CoA + CPD-18702 (rxn47006)
Consumed in:
- Mycolipenyl-CoA + CPD-18702 <=> CoA + CPD-18565 (rxn46966, EC 2.3.1.cy)